# GPC2
Organism: Homo sapiens
Identifier: Q8N158
Protein name: Glypican-2

Regulation collected from pathway and interaction resources:
1. MDK (Midkine) acts on GPC2 [CellTalkDB, Fantom5, STRING, iTALK; PMID 32196115]

Intercellular roles and location: cell surface, extracellular, intracellular, ligand regulator, peripheral, plasma membrane, receptor, receptor regulator, secreted, transmembrane